Reaction: adenosine 3',5'-bisphosphate (MNXM1103458) + NADP(+) (MNXM5) + L-cysteate (MNXM713) = 3'-phosphoadenylyl sulfate (MNXM1104555) + 2-aminoprop-2-enoate (MNXM734499) + NADPH (MNXM738702)
Mass and charge balanced.
Compounds:
- adenosine 3',5'-bisphosphate (MNXM1103458; chebi:58343), C10H11N5O10P2, charge -4, SMILES NC1=NC=NC2=C1N=CN2[C@@H]1O[C@H](COP(=O)([O-])[O-])[C@@H](OP(=O)([O-])[O-])[C@H]1O
- NADP(+) (MNXM5; chebi:58349), C21H25N7O17P3, charge -3, SMILES NC(=O)C1=CC=C[N+]([C@@H]2O[C@H](COP(=O)([O-])OP(=O)([O-])OC[C@H]3O[C@@H](N4C=NC5=C4N=CN=C5N)[C@H](OP(=O)([O-])[O-])[C@@H]3O)[C@@H](O)[C@H]2O)=C1
- L-cysteate (MNXM713; chebi:58090), C3H6NO5S, charge -1, SMILES [NH3+][C@@H](CS(=O)(=O)[O-])C(=O)[O-]
- 3'-phosphoadenylyl sulfate (MNXM1104555; chebi:58339), C10H11N5O13P2S, charge -4, SMILES NC1=NC=NC2=C1N=CN2[C@@H]1O[C@H](COP(=O)([O-])OS(=O)(=O)[O-])[C@@H](OP(=O)([O-])[O-])[C@H]1O
- 2-aminoprop-2-enoate (MNXM734499; chebi:76565), C3H5NO2, charge 0, SMILES C=C([NH3+])C(=O)[O-]
- NADPH (MNXM738702; chebi:57783), C21H26N7O17P3, charge -4, SMILES NC(=O)C1=CN([C@@H]2O[C@H](COP(=O)([O-])OP(=O)([O-])OC[C@H]3O[C@@H](N4C=NC5=C4N=CN=C5N)[C@H](OP(=O)([O-])[O-])[C@@H]3O)[C@@H](O)[C@H]2O)C=CC1

The same reaction in each source database:
- BiGG: Nicotinamide adenine dinucleotide phosphate + Adenosine 3',5'-bisphosphate + L-Cysteate = Nicotinamide adenine dinucleotide phosphate - reduced + 3'-Phosphoadenylyl sulfate + 2-Aminoacrylate
- VMH: 2-aminoacrylic acid + Nicotinamide adenine dinucleotide phosphate - reduced + Phosphoadenosine phosphosulfate => Nicotinamide adenine dinucleotide phosphate + L-cysteate(1-) + adenosine 3,5-bismonophosphate(4-)

Names: 2-Aminoacrylate sulfotransferase

Source identifiers: BiGG 2AMACSULT, VMH 2AMACSULT
MetaNetX MNXR94779
